Gut Microbiota tryptophan metabolism: Regulation of mucus release by tryptamine (Mouse-Bacteroides thetaiotaomicron)
GO-CAM causal activity model. Organism: Mus musculus, Bacteroides thetaiotaomicron VPI-5482.

Activities:
1. L-tryptophan decarboxylase activity, enabled by trpC [direct assay: PMID 33299969]
   L-tryptophan zwitterion => tryptaminium [PMID 33299969]
   part of: obsolete L-tryptophan metabolic process [PMID 33299969]

2. G protein-coupled serotonin receptor activity, enabled by Htr4 [direct assay: PMID 33299969]
   occurs in: plasma membrane (part of intestine goblet cell) [PMID 33299969]
   part of: G protein-coupled receptor signaling pathway (part of mucus secretion (part of maintenance of gastrointestinal epithelium)) [PMID 33299969]
   small-molecule activator (+): tryptaminium
   is causally upstream of, positive effect (+) step 3 (Muc2 extracellular matrix structural constituent)

3. extracellular matrix structural constituent, enabled by Muc2 [direct assay: PMID 35337837]
   occurs in: mucus layer (part of intestine goblet cell) [PMID 35337837]
   part of: mucus secretion (part of maintenance of gastrointestinal epithelium) [PMID 35337837]

Gene products: Htr4, Muc2, trpC